TACR3: pathway-derived functional interactions
Reactome functional interaction network. Organism: Homo sapiens.

- TACR3 is acted on by [catalysis, shared input] CYSLTR1, CYSLTR2.
- TACR3 is functionally linked, without direction, to [same complex, shared input] GNA11, GNA14, GNA15, GNAQ, GNB1, GNG2, TAC3.